Relations of Homo sapiens CRIP1 in Comparative Toxicogenomics Database, through Pathway Commons
Gene-to-gene relations here were derived automatically, often by joining two papers through a shared chemical. They need not mean that one gene acts on the other.

CRIP1 has its expression controlled by ESR2 [PMID 20884965]; NOG [PMID 27188386]; PPARA [PMID 19710929]; TGFB1 [PMID 30165855].
CRIP1 has its state changed by ABCC1 [PMID 12018890, 23052202, 26598702]; AQP9 [PMID 15336539, 16968895, 19100828, 23563754, 25953102, 26598702]; CSF3 [PMID 22940758, 26598702]; SLC2A1 [PMID 17064664, 26598702].
CRIP1 is affected by 17beta-estradiol [PMID 14699072, 23019147, 30165855, 31614463, 32145629]; 2,3,7,8-tetrachlorodibenzodioxine [PMID 20106945, 21632981, 32109520]; Arsenic [PMID 32525701]; Arsenic Trioxide [PMID 26598702]; Lithium [PMID 21092101]; N(alpha)-methyl-L-tryptophan [PMID 31054353]; Phosphorus [PMID 17715259]; Resveratrol [PMID 18089832, 19371625]; aristolochic acid A [PMID 33212167]; arsenite(3-) [PMID 22959463]; atrazine [PMID 18585445]; belinostat [PMID 26272509, 27188386]; benzo[a]pyrene [PMID 27901495]; bisphenol A [PMID 25181051, 30903817, 31715268, 32145629, 35598803, 37567409]; bisphenol F [PMID 33476716]; cisplatin [PMID 27392435, 27594783]; copper(II) sulfate [PMID 19549813]; cyclosporin A [PMID 25562108]; dorsomorphin [PMID 27188386]; entinostat [PMID 26272509, 27188386]; genistein [PMID 20884965]; hydrogen peroxide [PMID 20044591]; ivermectin [PMID 32959892]; menadione [PMID 20044591]; methylmercury chloride [PMID 28001369].
CRIP1 is affected by panobinostat [PMID 27188386]; paricalcitol [PMID 17715259]; pirinixic acid [PMID 19710929]; progesterone [PMID 21540246]; sunitinib [PMID 31533062]; trichostatin A [PMID 24935251, 26272509, 27188386]; triclosan [PMID 29596926, 30510588]; valproic acid [PMID 21427059, 23179753, 24383497, 24935251, 25064622, 25979313 and 4 more]; vorinostat [PMID 27188386].